Xanthyletin
KEGG compound C09317

Properties
* Formula: C14H12O3
* Exact mass: 228.0786
* Mol weight: 228.24

Classification
* Phytochemical compounds > Phenylpropanoids > Coumarins > Coumarins

Cross-references
* CAS: 553-19-5
* PubChem: 11508
* KNApSAcK: C00002505
* NIKKAJI: J9.414E
